# Alox8, arachidonate 8-lipoxygenase (Mus musculus)

Lipid-related gene in the LIPID MAPS Proteome Database (LMP000895). Gene ID 11688. UniProt O35936.

Synonyms: 15-LOX-2; 15-LOX-B; 8-LOX; 8S-LOX; Alox15b
Alternate names: arachidonate 8S-lipoxygenase; 8S-lipoxygenase; 15-lipoxygenase 2; arachidonate 15-lipoxygenase B; arachidonate 15-lipoxygenase type II; arachidonate 15-lipoxygenase, second type
Map Location: 11 11 B4
EC Number: 1.13.11.-
Summary: This gene belongs to the lipoxygenase (LOX) gene family whose members encode enzymes that catalyze the addition of molecular oxygen to polyunsaturated fatty acids (PUFAs) to yield fatty acid hydroperoxides. The encoded enzyme preferentially metabolizes arachidonic acid to yield 8-hydroxyeicosatetraenoic acid (8-HETE), while metabolizing linoleic acid less efficiently. The gene may also function as a tumor suppressor. This gene is located in a cluster of related genes that spans approximately 75 kilobases on chromosome 11. [provided by RefSeq, Jan 2013]
Biophysicochemical Properties: Kinetic parameters: KM=1.2 uM for arachidonate (at pH 7.4 and 25 degrees Celsius) {ECO:0000269 PubMed:16112079}; KM=2.1 uM for (8S)-HPETE (at pH 7.4 and 25 degrees Celsius) {ECO:0000269 PubMed:16112079}; KM=5.7 uM for (8S)-HETE (at pH 7.4 and 25 degrees Celsius) {ECO:0000269 PubMed:16112079}; KM=39 uM for (15S)-HPETE (at pH 7.4 and 25 degrees Celsius) {ECO:0000269 PubMed:16112079}; KM=15 uM for (15S)-HETE (at pH 7.4 and 25 degrees Celsius) {ECO:0000269 PubMed:16112079}; Note=The highest catalytic efficiency is observed with arachidonate followed by (8S)-HPETE and(15S)-HPETE with similar efficiencies.;
Catalytic Activity: Arachidonate + O(2) = (5Z,9E,11Z,14Z)-8- hydroperoxyicosa-5,9,11,14-tetraenoate. {ECO:0000269 PubMed:10625675, ECO:0000269 PubMed:16112079, ECO:0000269 PubMed:16143298}.
Cofactor: Name=Fe cation; Xref=ChEBI:CHEBI:24875; Evidence={ECO:0000255 PROSITE-ProRule:PRU00726}; Note=Binds 1 Fe cation per subunit. {ECO:0000255 PROSITE- ProRule:PRU00726};
Function: Non-heme iron-containing dioxygenase that catalyzes the stereo-specific peroxidation of free and esterified polyunsaturated fatty acids generating a spectrum of bioactive lipid mediators. Catalyzes the peroxidation of arachidonate and linoleate into (8S)-HPETE and (9S)-HPODE respectively. From arachidonate mainly produces (8S)-HPETE and in addition, minor products derived from (8S)-HPETE itself that may include leukotriene A4 and 8,15-diHPETE. With arachidonate as substrate, has no detectable 15S-lipoxygenase activity and only displays a 8S-lipoxygenase activity. However, it may have a 15S-lipoxygenase activity with (8S)-HPETE to produce (8S,15S)-diHPETE. May also catalyze (15S)-HPETE peroxidation to produce 8,15-diHPETE. May play a role in keratinocyte differentiation through activation of the peroxisome proliferator activated receptor signaling pathway. {ECO:0000269 PubMed:10625675, ECO:0000269 PubMed:10965849, ECO:0000269 PubMed:16143298, ECO:0000269 PubMed:9305900}.
Induction: By phorbol ester. {ECO:0000269 PubMed:9305900}.
Pathway: Lipid metabolism; hydroperoxy eicosatetraenoic acid biosynthesis.
Similarity: Belongs to the lipoxygenase family. {ECO:0000305}.
Similarity: Contains 1 lipoxygenase domain. {ECO:0000255 PROSITE- ProRule:PRU00726}.
Similarity: Contains 1 PLAT domain. {ECO:0000255 PROSITE- ProRule:PRU00152}.
Subcellular Location: Cytoplasm, cytosol {ECO:0000250}. Membrane {ECO:0000250}; Peripheral membrane protein {ECO:0000250}. Note=Predominantly cytosolic; becomes enriched at membranes upon calcium binding. {ECO:0000250}.
Tissue Specificity: Expressed in epidermis and brain. No expression found in heart, spleen, liver, skeletal muscle, kidney or testis. {ECO:0000269 PubMed:9305900, ECO:0000269 PubMed:9518531}.
KEGG pathways: Arachidonic acid metabolism; Serotonergic synapse
Reactome pathways: Synthesis of 15-eicosatetraenoic acid derivatives
GO function: arachidonate 15-lipoxygenase activity (IEA); arachidonate 8(S)-lipoxygenase activity (IDA); calcium ion binding (IEA); iron ion binding (IEA); linoleate 13S-lipoxygenase activity (IEA); lipid binding (IEA)
GO process: arachidonic acid metabolic process (IDA); linoleic acid metabolic process (IDA); lipoxygenase pathway (IDA); negative regulation of cell cycle (IEA); negative regulation of cell proliferation (IEA); negative regulation of growth (IEA); positive regulation of chemokine secretion (IEA); positive regulation of keratinocyte differentiation (IMP); positive regulation of macrophage derived foam cell differentiation (IEA); positive regulation of peroxisome proliferator activated receptor signaling pathway (IMP)
GO component: cytoskeleton (IEA); cytosol (ISS); extrinsic component of membrane (IEA); intracellular (ISS); plasma membrane (IEA)
Domains: Lipase/lipooxygenase, PLAT/LH2; Lipoxygenase; Lipoxygenase, C-terminal; Lipoxygenase, conserved site; Lipoxygenase, iron binding site; Lipoxygenase, mammalian; PLAT/LH2 domain